Reaction: deoxyviolaceinate (MNXM1372604) + NADP(+) (MNXM5) + H2O (WATER) = H(+) (MNXM1) + O2 (MNXM735438) + NADPH (MNXM738702) + protodeoxyviolaceinate (MNXM97268)
Mass and charge balanced.

The same reaction in each source database:
- ModelSEED: NADPH + O2 + H+ + protodeoxyviolaceinate = H2O + NADP + deoxyviolaceinate

Names: deoxyviolaceinate synthase; RXN-13344.c
EC numbers: 1.14.13.-
Source identifiers: ModelSEED rxn23605
MetaNetX MNXR196422
